Zur regulon
Geobacter sulfurreducens PCA, RegPrecise 3

Biological process: Zinc homeostasis
Effector: Zinc ion, (Zn2+)
Regulator family: FUR
Regulator locus tag: GSU2987
Regulog: Zur - Desulfuromonadales
Regulator type: Transcription factor
Regulation mode: repressor
Size: 4 genes in 1 operons
Method: comparative genomics reconstruction; positions are relative to the first gene's start codon

Regulated operons:
- zur-znuA-znuC-znuB. Site: TAAATGGAAATGATTTCTGTTTA at -41 (score 7.5). Genes: zur (GSU2987): Zinc uptake regulation protein Zur; znuA (GSU2986): Zinc ABC transporter, periplasmic-binding protein ZnuA; znuC (GSU2985): Zinc ABC transporter, ATP-binding protein ZnuC; znuB (GSU2984): Zinc ABC transporter, inner membrane permease protein ZnuB.
